# Nhlrc1 (NHL repeat containing 1)

Organism: Mus musculus
Source: UbiBrowser, known E3 ligase substrates

E3 family: RING

Substrates (2):
- Epm2a (epilepsy, progressive myoclonic epilepsy, type 2 gene alpha): PMID 22199232
- Ppp1r3c (protein phosphatase 1, regulatory subunit 3C): PMID 22199232
